INPP5F, inositol polyphosphate-5-phosphatase F (Homo sapiens)
============================================================

Lipid-related gene in the LIPID MAPS Proteome Database (LMP005534). Gene ID 22876. UniProt Q9Y2H2.

Synonyms: MSTPO47; SAC2; hSAC2
Alternate names: phosphatidylinositide phosphatase SAC2; Sac domain-containing inositol phosphatase 2; sac domain-containing phosphoinositide 5-phosphatase 2
Map Location: 10q26.11
EC Number: 3.1.3.-
Summary: The protein encoded by this gene is an inositol 1,4,5-trisphosphate (InsP3) 5-phosphatase and contains a Sac domain. The activity of this protein is specific for phosphatidylinositol 4,5-bisphosphate and phosphatidylinositol 3,4,5-trisphosphate. Alternatively spliced transcript variants encoding multiple isoforms have been observed for this gene. [provided by RefSeq, Aug 2011]
Biophysicochemical Properties: Kinetic parameters: KM=14.3 uM for PtdIns(4,5)P2 (at pH 6.0) ;
Function: Inositol 5-phosphatase which acts on phosphatidylinositol 4,5-bisphosphate and phosphatidylinositol 3,4,5-trisphosphate. Hydrolyzes phosphatidylinositol 4,5- bisphosphate most effectively. Modulates AKT/GSK3B pathway by decreasing AKT and GSK3B phosphorylation.
Similarity: Contains 1 SAC domain. {ECO
Tissue Specificity: Ubiquitous.
BioCyc pathways: 3-phosphoinositide degradation; D-myo-inositol (1,4,5)-trisphosphate degradation; superpathway of D-myo-inositol (1,4,5)-trisphosphate metabolism
GO function: phosphoric ester hydrolase activity (IEA)
GO process: cardiac muscle hypertrophy in response to stress (IEA); phosphatidylinositol catabolic process (IEA); phosphatidylinositol-mediated signaling (IEA); regulation of protein kinase B signaling (IEA)
Domains: Inositol_phosphatase; SAC domain